Organism: Mus musculus
Assembly: Heterododecamer

Components:
pyridoxal 5'-phosphate(2-) (CHEBI:597326), 2 copies
Fxn (Frataxin, mitochondrial, UniProt O35943), 2 copies
Lyrm4 (LYR motif-containing protein 4, UniProt Q8K215), 2 copies
Fdx2 (Ferredoxin-2, mitochondrial, UniProt Q9CPW2), 2 copies
Ndufab1 (Acyl carrier protein, mitochondrial, UniProt Q9CR21), 2 copies
Iscu (Iron-sulfur cluster assembly enzyme ISCU, UniProt Q9D7P6), 2 copies
Nfs1 (Cysteine desulfurase, UniProt Q9Z1J3), 2 copies

EC: 1.16.3.1, 2.8.1.7
Rhea reactions: RHEA:11148, RHEA:43892
Evidence: biological system reconstruction evidence based on inference from background scientific knowledge used in manual assertion (ECO:0005547)
References: PMID 34199378, PMID 29097656, PMID 29219157, PMID 27519411

Complex: Mitochondrial NIAUFX iron-sulfur cluster assembly complex
Complex Portal accession: CPX-5823
Also called: NIAUFX Fe-S cluster assembly complex

Required for the de novo synthesis of iron-sulfur (Fe-S) clusters within mitochondria, which is required for maturation of both mitochondrial and cytoplasmic [2Fe-2S] and [4Fe-4S] proteins. NFS1 provides sulfur for Fe-S cluster assembly by cleaving this atom from the side chain of the substrate L-cysteine and storing it in the form of a persulfide. The Iscu scaffold protein performs the transient assembly of the 2Fe-2S cluster using persulfide sulfur and Fe(II). Electrons are provided by a mitochondrial ferredoxin, Fdx2.

Properties: A central Nfs1 dimer binds two interacting Lyrm4 monomers on the same side of the Nfs1 dimer and distal from its catalytic center. The two Ndufab1 molecules are associated with Lyrm4 opposite to Nfs1. Two Iscu bind to the C-terminal regions of Nfs1 reordering the dimer.

Gene Ontology: iron-sulfur cluster assembly complex (GO:1990229); mitochondrion (GO:0005739); ferroxidase activity (GO:0004322); cysteine desulfurase activity (GO:0031071); iron-sulfur cluster assembly (GO:0016226)